MNXR96445: Lysine/Cadaverine antiporter

Reaction: PMF (MNXM01) [side 1] + L-lysine (MNXM1364268) [side 1] + cadaverine (MNXM943) [side 2] = PMF (MNXM01) [side 2] + L-lysine (MNXM1364268) [side 2] + cadaverine (MNXM943) [side 1]
Mass and charge balanced. Transport between compartments.

The same reaction in each source database:
- BiGG CADVt (Lysine/Cadaverine antiporter): H+ [cytosol] + L-Lysine [cytosol] + 1,5-Diaminopentane [extracellular] = 1,5-Diaminopentane [cytosol] + H+ [extracellular] + L-Lysine [extracellular]
- BiGG CADVtpp (Lysine/Cadaverine antiporter (periplasm)): H+ [cytosol] + L-Lysine [cytosol] + 1,5-Diaminopentane [periplasm] = 1,5-Diaminopentane [cytosol] + H+ [periplasm] + L-Lysine [periplasm]
- ModelSEED rxn08187 (Lysine/Cadaverine antiporter (periplasm); CADVtpp; Lysine/Cadaverine antiporter): L-Lysine [outside] + H+ [outside] + Cadaverine [inside] = L-Lysine [inside] + H+ [inside] + Cadaverine [outside]
- ModelSEED rxn10148 (Lysine/Cadaverine antiporter; CADVt): L-Lysine [outside] + H+ [outside] + Cadaverine [inside] = L-Lysine [inside] + H+ [inside] + Cadaverine [outside]
- VMH CADVt: 1,5-Diaminopentane [cytosol] + h [extracellular] + L-lysine [extracellular] => h [cytosol] + 1,5-Diaminopentane [extracellular] + L-lysine [cytosol]
- VMH CADVtpp: 1,5-Diaminopentane [cytosol] + h [periplasm] + L-lysine [periplasm] => h [cytosol] + 1,5-Diaminopentane [periplasm] + L-lysine [cytosol]
